Compound: Pantothenol
KEGG compound C05944
Also called: (R)-2,4-Dihydroxy-N-(3-hydroxypropyl)-3,3-dimethylbutanamide; Dexpanthenol; 2,4-Dihydroxy-N-(3-hydroxypropyl)-3,3-dimethylbutanamide; (+)-Panthenol; Bepanthen; Bepanthene; Bepantol; D-(+)-2,4-Dihydroxy-N-(3-hydroxypropyl)-3,3-dimethylbutyramide; Cozyme; D(+)-Panthenol; D(+)-Pantothenyl alcohol; D-P-A Injection; D-Panthenol; d-Pantothenol; d-Pantothenyl alcohol; Ilopan; Motilyn; Panadon; Panthenol; Panthoderm; Pantol; Pantothenyl alcohol; N-Pantoyl-propanolamine; Provitamin B; Synapan; Thenalton; Zentinic

Properties
Formula: C9H19NO4
Exact mass: 205.1314
Mol weight: 205.25

Reactions
Pantothenate + 2 Reduced acceptor <=> Pantothenol + 2 Acceptor + H2O (R03927)

Pathways
Pantothenate and CoA biosynthesis (map00770)

Classification
Lipids > FA  Fatty acyls > FA08 Fatty amides > FA0802 N-acyl amines

Comment
Same as: D00193

Cross-references
CAS: 81-13-0
PubChem: 8228
ChEBI: 27373
LIPIDMAPS: LMFA08020198
NIKKAJI: J4.605A
